UDP-glucose:1,4-beta-D-glucan 4-beta-D-glucosyltransferase
KEGG reaction R06023

## Equation
1,4-beta-D-Glucan(n) + UDP-D-glucose <=> 1,4-beta-D-Glucan(n+1) + UDP

## Enzymes
* cellulose synthase (UDP-forming) (EC 2.4.1.12)

## Comment
* Same as: R02889
